Candidate Homo sapiens genes, from OCR of the figure and alias matching: GPER1, MERTK, PMCH, MT1E, SREBF1, PLA2G15, ACSS2, ACCS

Caption: Structurally homologous and divergent enzymes in anaerobic cobalamin synthesis and the acetyl‐CoA pathway. Left panel: cobalamin synthesis pathway. Right panel: the acetyl‐CoA pathway. Structures from acetogens (blue) and methanogens (salmon) are shown superimposed [103], while non‐homologous structures are shown adjacent. Adjacent structures of the same colour point to non‐homologous enzymatic variants in the same prokaryotic domain, such as in the case of Hmd. Hmd is the Fe‐only hydrogenase of archaea that directly reduces methenyl‐H4MPT to methylene‐H4MPT, is expressed under nickel limitation, uses a unique iron‐guanylylpyridinol cofactor and is not homologous to any enzymes of the pathways shown here [104]. Grey shading highlights non‐homologous enzymes in methanogen‐acetogen comparisons. Structures were modelled with AlphaFold [105], except for FwdBD (PDB ID: 5T5I [106]) and CODH/ACS (PDB IDs: 3CF4 and 1MJG [107, 108]). Methanogen ACS and methyl synthesis were modelled based on sequences from Methanothermobacter marburgensis. The acetogen methyl branch is from Moorella thermoacetica. In cobalamin biosynthesis, methanogen sequences are from Methanococcus maripaludis (and Methanosarcina barkeri in the case of CobA, which is specific to adenosylcobalamin synthesis and missing in many methanogens; see text) and acetogen sequences from M. thermoacetica. In multimers, only the structurally homologous subunit was shown for clarity. TM‐scores of structural alignments can be found in Table S1. For the nomenclature of enzymes involved in anaerobic cobalamin synthesis, see the legend and pannel (B) of Fig. 2. See also Svetlitchnaia et al. [52] for a structural comparison of CoFeS with structurally similar proteins
Paper: Evidence for corrin biosynthesis in the last universal common ancestor. Luca D. Modjewski, et al. FEBS J. 2024 Dec 21;292(4). PMC7617358, F3
Pathway figure: Structurally homologous and divergent enzymes in anaerobic cobalamin synthesis and the acetyl‐CoA pathway
